# (S)-carnitine:NAD+ oxidoreductase
KEGG reaction R01921

## Equation
(S)-Carnitine + NAD+ <=> 3-Dehydrocarnitine + NADH + H+

## Compounds
  NAD+ (C00003, C21H28N7O14P2)
  NADH (C00004, C21H29N7O14P2)
  H+ (C00080, H)
  3-Dehydrocarnitine (C02636, C7H14NO3)
  (S)-Carnitine (C15025, C7H15NO3)

## Substrate-product pairs
  NAD+ / NADH (RC00001)
  3-Dehydrocarnitine / (S)-Carnitine (RC00029)

## Enzymes
  (S)-carnitine 3-dehydrogenase (EC 1.1.1.254)

## Cross-references
  RHEA: 11559
